# (S)-2-acetolactate methylmutase
KEGG reaction R05071

Equation
(S)-2-Acetolactate <=> 3-Hydroxy-3-methyl-2-oxobutanoic acid

Compounds
3-Hydroxy-3-methyl-2-oxobutanoic acid (C04181, C5H8O4)
(S)-2-Acetolactate (C06010, C5H8O4)

Substrate-product pairs
3-Hydroxy-3-methyl-2-oxobutanoic acid / (S)-2-Acetolactate (RC00837)

Pathways
Valine, leucine and isoleucine biosynthesis (map00290)
Metabolic pathways (map01100)
Biosynthesis of secondary metabolites (map01110)
2-Oxocarboxylic acid metabolism (map01210)
Biosynthesis of amino acids (map01230)

Modules
Valine/isoleucine biosynthesis, pyruvate => valine / 2-oxobutanoate => isoleucine (M00019)

Enzymes
ketol-acid reductoisomerase (NADP+) (EC 1.1.1.86)
2-acetolactate mutase (EC 5.4.99.3)

Orthologs
ketol-acid reductoisomerase (ilvC, K00053): budding yeast ILV5; Arabidopsis AT3G58610; E. coli ilvC

Cross-references
RHEA: 31258
